Nitrotoluene degradation

ModelSEED model template for mycobacteria. Each reaction is followed by the functional roles that bring it into a model.

2 NADPH + 2 H+ + Trinitrotoluene <=> H2O + 2 NADP + 4-Hydroxylamino-2,6-dinitrotoluene (rxn07804; gapfilling)
2 NADPH + 2 H+ + 4-Hydroxylamino-2,6-dinitrotoluene <=> H2O + 2 NADP + 2,4-Dihydroxylamino-6-nitrotoluene (rxn07805; conditional)
NADPH + H+ + 2,4-Dihydroxylamino-6-nitrotoluene <=> H2O + NADP + 4-Amino-2-hydroxylamino-6-nitrotoluene (rxn07806; conditional)
2 NADH + 2 H+ + Trinitrotoluene <=> H2O + 2 NAD + 4-Hydroxylamino-2,6-dinitrotoluene (rxn07807; gapfilling)
NADH + H+ + 4-Hydroxylamino-2,6-dinitrotoluene <=> H2O + NAD + 4-Amino-2,6-dinitrotoluene (rxn07808; conditional)
3 NADH + 3 H+ + 4-Amino-2,6-dinitrotoluene <=> 2 H2O + 3 NAD + 2,4-Diamino-6-nitrotoluene (rxn07836; conditional)
Acetyl-CoA + 2,4-Diamino-6-nitrotoluene <=> CoA + 4-Acetamido-2-amino-6-nitrotoluene (rxn07826; conditional)
2 NADH + 2 H+ + Trinitrotoluene <=> H2O + 2 NAD + 2-Hydroxylamino-4,6-dinitrotoluene (rxn07832; gapfilling)
NADH + H+ + 2-Hydroxylamino-4,6-dinitrotoluene <=> H2O + NAD + 2-Amino-4,6-dinitrotoluene (rxn07833; conditional)
3 NADH + 3 H+ + 2-Amino-4,6-dinitrotoluene <=> 2 H2O + 3 NAD + 2,6-Diamino-4-nitrotoluene (rxn07834; conditional)
3 NADH + 3 H+ + 2,4-DNT <=> 2 H2O + 3 NAD + 2-Amino-4-nitrotoluene (rxn16093; gapfilling)
3 NADH + 3 H+ + 2-Amino-4-nitrotoluene <=> 2 H2O + 3 NAD + 2,4-Diaminotoluene (rxn16092; gapfilling)
3 NADH + 3 H+ + 2,4-DNT <=> 2 H2O + 3 NAD + 4-Amino-2-nitrotoluene (rxn16094; gapfilling)
3 NADH + 3 H+ + 4-Amino-2-nitrotoluene <=> 2 H2O + 3 NAD + 2,4-Diaminotoluene (rxn16097; gapfilling)
NADH + O2 + H+ + 2,4-DNT <=> NAD + Nitrite + 4-Methyl-5-nitrocatechol (rxn16095; gapfilling)
NADPH + O2 + 4-Methyl-5-nitrocatechol <=> H2O + NADP + Nitrite + 2-Hydroxy-5-methylquinone (rxn16096; gapfilling)
NADH + 2 H+ + 2-Hydroxy-5-methylquinone => NAD + 2,4,5-Trihydroxytoluene (rxn16098; gapfilling)
O2 + 2,4,5-Trihydroxytoluene => H+ + cis,cis-2,4-Dihydroxy-5-methyl-6-oxo-2,4-hexadienoate (rxn16099; gapfilling)
H2O + cis,cis-2,4-Dihydroxy-5-methyl-6-oxo-2,4-hexadienoate => Pyruvate + H+ + (S)-Methylmalonate semialdehyde (rxn16100; gapfilling)
3 NADPH + 3 H+ + 2,4-DNT <=> 2 H2O + 3 NADP + 2-Amino-4-nitrotoluene (rxn16103; gapfilling)
3 NADPH + 3 H+ + 2-Amino-4-nitrotoluene <=> 2 H2O + 3 NADP + 2,4-Diaminotoluene (rxn16102; gapfilling)
3 NADPH + 3 H+ + 2,4-DNT <=> 2 H2O + 3 NADP + 4-Amino-2-nitrotoluene (rxn16104; gapfilling)
3 NADPH + 3 H+ + 4-Amino-2-nitrotoluene <=> 2 H2O + 3 NADP + 2,4-Diaminotoluene (rxn16105; gapfilling)
NADPH + H+ + 4-Hydroxylamino-2,6-dinitrotoluene <=> H2O + NADP + 4-Amino-2,6-dinitrotoluene (rxn07809; conditional)
2 NADH + 2 H+ + 4-Amino-2,6-dinitrotoluene <=> H2O + 2 NAD + 4-Amino-2-hydroxylamino-6-nitrotoluene (rxn07837; conditional)
3 NADH + 3 H+ + 2-Amino-4,6-dinitrotoluene <=> 2 H2O + 3 NAD + 2,4-Diamino-6-nitrotoluene (rxn07835; conditional)
2,4-Dihydroxylamino-6-nitrotoluene <=> 4-Amino-6-hydroxylamino-3-methyl-2-nitrophenol (rxn07838; gapfilling)
O2 + 4 4-Hydroxylamino-2,6-dinitrotoluene <=> 4 H2O + 2 2,2',6,6'-Tetranitro-4,4'-azoxytoluene (rxn11690; gapfilling)
O2 + 2 4-Hydroxylamino-2,6-dinitrotoluene + 2 2-Hydroxylamino-4,6-dinitrotoluene <=> 4 H2O + 2 2,4',6,6'-Tetranitro-2',4-azoxytoluene (rxn11691; gapfilling)
O2 + 4 2-Hydroxylamino-4,6-dinitrotoluene <=> 4 H2O + 2 4,4',6,6'-Tetranitro-2,2'-azoxytoluene (rxn11692; gapfilling)